Organism: Micrococcus luteus (strain ATCC 4698 / DSM 20030 / JCM 1464 / CCM 169 / CCUG 5858 / IAM 1056 / NBRC 3333 / NCIMB 9278 / NCTC 2665 / VKM Ac-2230) (Micrococcus lysodeikticus)

Sub-pathway: 5-aminolevulinate from L-glutamyl-tRNA(Glu)
Step 1 of 2: Glutamyl-tRNA reductase, gene hemA (Mlut_15240), UniProt C5CB93, EC 1.2.1.70
  (S)-4-amino-5-oxopentanoate + tRNA(Glu) + NADP(+) = L-glutamyl-tRNA(Glu) + NADPH + H(+) [RHEA:12344]
  Function: Catalyzes the NADPH-dependent reduction of glutamyl-tRNA(Glu) to glutamate 1-semialdehyde (GSA).
  Evidence for the pathway: by sequence model

Sub-pathway: coproporphyrinogen-III from 5-aminolevulinate
Step 2 of 4: Porphobilinogen deaminase, gene hemC (Mlut_15190), UniProt C5CB88, EC 2.5.1.61
  4 porphobilinogen + H2O = hydroxymethylbilane + 4 NH4(+) [RHEA:13185]
  Cofactors: dipyrromethane
  Function: Tetrapolymerization of the monopyrrole PBG into the hydroxymethylbilane pre-uroporphyrinogen in several discrete steps.
  Evidence for the pathway: by sequence model

Pathway: protoporphyrin-IX biosynthesis (porphyrin-containing compound metabolism) in Micrococcus luteus (strain ATCC 4698 / DSM 20030 / JCM 1464 / CCM 169 / CCUG 5858 / IAM 1056 / NBRC 3333 / NCIMB 9278 / NCTC 2665 / VKM Ac-2230) (Micrococcus lysodeikticus).
